# Flrt2
Organism: Mus musculus
Protein name: Leucine-rich repeat transmembrane protein FLRT2

Receptors in cell-cell communication lists:
1. Adgrl1 (Adhesion G protein-coupled receptor L1): listed by CellChatDB v2, ConnectomeDB2025, OmniPath ligrecextra; ADGRL signalling; cell-cell contact; PMID 25728924, 34022279, 27091502, 35907405, 22405201
2. Adgrl3 (Adhesion G protein-coupled receptor L3): listed by CellChatDB v2, ConnectomeDB2025, NicheNet v1; ADGRL signalling; cell-cell contact; predicted; PMID 25728924, 34022279, 27091502, 35907405, 22405201, 30477585
3. Adgrl2 (Adhesion G protein-coupled receptor L2): listed by CellChatDB v2, ConnectomeDB2025; ADGRL signalling; cell-cell contact; inferred from the human pair; PMID 25728924, 34022279, 27091502, 35907405, 34581723
4. Flrt2 (Leucine-rich repeat transmembrane protein FLRT2): listed by CellChatDB v2, ConnectomeDB2025; FLRT signalling; cell-cell contact; inferred from the human pair; PMID 27091502, 16440004
5. Unc5a (Netrin receptor UNC5A): listed by CellChatDB v2, ConnectomeDB2025; UNC5 signalling; cell-cell contact; PMID 27091502, 26633812
6. Unc5b (Netrin receptor UNC5B): listed by CellChatDB v2, ConnectomeDB2025; UNC5 signalling; cell-cell contact; PMID 27091502, 21673655, 26633812, 28576770
7. Unc5c (Netrin receptor UNC5C): listed by CellChatDB v2, ConnectomeDB2025; UNC5 signalling; cell-cell contact; PMID 27091502, 26633812
8. Unc5d (Netrin receptor UNC5D): listed by CellChatDB v2, ConnectomeDB2025; UNC5 signalling; cell-cell contact; PMID 27091502, 21673655, 26633812
9. Fgfr1 (Fibroblast growth factor receptor 1): listed by NicheNet v1; predicted
10. Itgb4 (Integrin beta-4): listed by ConnectomeDB2025; inferred from the human pair; PMID 38587072